Ortholog: protein FosB
KEGG ortholog K09029
Symbol: FOSB

Pathways:
Osteoclast differentiation (map04380)
IL-17 signaling pathway (map04657)
Cocaine addiction (map05030)
Amphetamine addiction (map05031)
Alcoholism (map05034)

Functional classification:
KEGG Orthology (KO) > Brite Hierarchies > Protein families: genetic information processing > Transcription factors
Transcription factors > Eukaryotic type > Basic leucine zipper (bZIP) > AP-1(-like) components, Fos

Genes in model organisms:
Homo sapiens (human): FOSB
Mus musculus (house mouse): Fosb
Rattus norvegicus (rat): Fosb
Danio rerio (zebrafish): fosb

References:
McClung CA et al. DeltaFosB: a molecular switch for long-term adaptation in the brain. Brain Res Mol Brain Res 132:146-54 (2004) doi:10.1016/j.molbrainres.2004.05.014
Heximer SP et al. Sequence analysis and expression in cultured lymphocytes of the human FOSB gene (G0S3). DNA Cell Biol 15:1025-38 (1996) PMID:8985116
